BIRC5
Organism: Homo sapiens
Identifier: O15392
Protein name: Baculoviral IAP repeat-containing protein 5

Regulation collected from pathway and interaction resources:
CDK1 (Cyclin-dependent kinase 1) activates BIRC5 [ACSN, HPRD, HPRD-phos, PhosphoPoint, PhosphoSite, REACH, SIGNOR, SPIKE, Sparser, dbPTM, iPTMnet, phosphoELM; PMID 11069302, 11861764, 16565220, 18691976, 20068231, 11149963, 12517802, 12529428, 15735703, 15894279, 16170024, 18949405, 24478433, 25468890, 32373497, 33211707, 33710603, 34034636, 12220508, 17454637, 18676872, 18931693, 18936249, 20427271, 20462440, 21765467, 23433354, 24281185, 26918045, 28392503, 28536639, 29290980, 29371939, 29483219, 31929540, 19287963, 16189514]
AURKB (Aurora kinase B) inhibits BIRC5 [BioGRID, HINT, HPRD, IntAct, Lit-BM-17, PhosphoPoint, PhosphoSite, REACH, RLIMS-P, SIGNOR, SPIKE, Sparser, Wang, dbPTM, iPTMnet, phosphoELM; PMID 12419797, 11516652, 11976319, 16291752, 17099693, 17681274, 19357306, 21554500, 24571573, 27332895, 31315909, 14610074, 18477699, 19995937, 20430883, 21051298, 17457057, 16769825, 20807437, 23955284, 25514370, 29371939, 33211707, 17145710]
DIABLO (Diablo IAP-binding mitochondrial protein) inhibits (majority of sources) or activates BIRC5 [Cui2007, HINT, HPRD, InnateDB, Lit-BM-17, SIGNOR, SPIKE; PMID 12660240, 14699067, 21536684, 22244766, 23251006, 16540654, 15541727, 10929711, 17546047, 16189514]
PLK1 (Serine/threonine-protein kinase PLK1) activates BIRC5 [PhosphoSite, REACH, SIGNOR, Sparser, iPTMnet; PMID 20427271, 21148584, 21330050, 22560880, 24069188, 24091645, 25169932, 31819079, 32921957]
CCNB1 (G2/mitotic-specific cyclin-B1) acts on BIRC5 [ACSN, REACH, Sparser; PMID 11069302, 10949038, 16762323, 18936249, 19470789, 21765467, 28392503, 32373497]
FOXM1 (Forkhead box protein M1) activates (majority of sources) or inhibits BIRC5 [SPIKE, Wang; PMID 16314512, 17018632, 17173139, 17408638]
HSP90AA1 (Heat shock protein HSP 90-alpha) inhibits (majority of sources) or activates BIRC5 [ACSN, Cui2007, HPRD, InnateDB, Wang; PMID 14614132, 15894266, 15218035]
TP53 (Cellular tumor antigen p53) inhibits BIRC5 [ACSN, SIGNOR, SPIKE; PMID 11714700, 11965534, 19211844]
XIAP (E3 ubiquitin-protein ligase XIAP) activates BIRC5 [Cui2007, HINT, HPRD, InnateDB, Wang; PMID 15218035, 24083380, 17613533]
AURKC (Aurora kinase C) acts on BIRC5 [HINT, IntAct, PhosphoSite; PMID 27332895, 21988832]
CDK4 (Cyclin-dependent kinase 4) acts on BIRC5 [HPRD, PhosphoPoint, SPIKE; PMID 10713676, 16189514]
E2F1 (Transcription factor E2F1) activates BIRC5 [ACSN, SPIKE; PMID 15271987, 18319725]
E2F2 (Transcription factor E2F2) activates BIRC5 [ACSN, SPIKE; PMID 15271987, 18319725]
E2F3 (Transcription factor E2F3) activates BIRC5 [ACSN, SPIKE; PMID 15271987, 18319725]
E2F4 (Transcription factor E2F4) inhibits BIRC5 [ACSN, SPIKE; PMID 15271987, 18319725]
E2F5 (Transcription factor E2F5) inhibits BIRC5 [ACSN, SPIKE; PMID 15271987, 18319725]
FBXL7 (F-box/LRR-repeat protein 7) inhibits BIRC5 [HINT, SIGNOR; PMID 25778398, 28218735]
PRKACA (cAMP-dependent protein kinase catalytic subunit alpha) acts on BIRC5 [PhosphoSite, iPTMnet; PMID 17612487, 24069188]
CSNK2A1 (Casein kinase II subunit alpha) acts on BIRC5 [PhosphoSite, iPTMnet; PMID 21252625]
CUL1+RBX1+SKP1 complex inhibits BIRC5 [SIGNOR; PMID 25778398]
CUL9 (Cullin-9) inhibits BIRC5 [SIGNOR; PMID 24793696]
SP1 (Transcription factor Sp1) activates BIRC5 [SPIKE; PMID 19120021]
STAT3 (Signal transducer and activator of transcription 3) activates BIRC5 [SPIKE; PMID 12393476]
Signalling regulators without a cited paper, each activates BIRC5: AKT1, AKT2 [KEGG-MEDICUS]; AKT3 [KEGG, KEGG-MEDICUS]; CENPA, COL1A1, FN1, ITGB1, KIF20A, LAMA1, LEF1, MAX, MYC, NFKB1, PEBP1, RELA, TCF7, TCF7L1, TCF7L2 [Wang]; ITGA1 [Cui2007, Wang]
Signalling regulators without a cited paper, each inhibits BIRC5: CDKN2A [Wang]
TP53 (Cellular tumor antigen p53) represses transcription of BIRC5 [DoRothEA-A, ExTRI, HTRI, HTRIdb, RegNetwork, SIGNOR, TFactS, TRED, TRRUST, DoRothEA confidence A; PMID 11714700, 11965534, 12235242, 15087401, 15361831, 15377848, 15657147, 16432013, 16595680, 17124180, 17699779, 17916908, 18022393, 18027854, 18698017, 19018856, 19067706, 19363521, 19439469, 19470765, 20236666, 21443519, 22266808, 22503977, 23838170]
STAT3 (Signal transducer and activator of transcription 3) induces transcription of BIRC5 [DoRothEA-A, ExTRI, HTRI, HTRIdb, IntAct, NTNU.Curated, RegNetwork, SIGNOR, TFactS, TRED, TRRUST, DoRothEA confidence A; PMID 12393476, 15077160, 15184887, 15469392, 16397018, 16651438, 17533050, 17880940, 17932422, 18242580, 19284568, 19880237, 20826784, 21344490, 22984561, 24431073, 26512963]
SP1 (Transcription factor Sp1) induces transcription of BIRC5 [DoRothEA-A, ExTRI, HTRI, HTRIdb, NTNU.Curated, TRRUST, DoRothEA confidence A; PMID 17124180, 17350596, 17876054, 18175117, 19120021, 20660371, 21093004, 21131823, 21433308, 22334592, 22734486, 22773958]
E2F1 (Transcription factor E2F1) activates (majority of sources) or inhibits BIRC5 [ARACNe-GTEx, ExTRI, KEGG, KEGG-MEDICUS, NTNU.Curated, TFactS, TRRUST, DoRothEA confidence A; PMID 15271987, 16601104, 17848598, 19102934, 19497660, 23449974]
CTNNB1 (Catenin beta-1) induces transcription of BIRC5 [TFactS, TRRUST; PMID 11517919, 16288908, 17005722, 19662654, 19778454]
LEF1 (Lymphoid enhancer-binding factor 1) induces transcription of BIRC5 [GEREDB, KEGG, KEGG-MEDICUS, TFactS, TRRUST, DoRothEA confidence A; PMID 11517919, 16288908, 17005722, 17063141, 19620402]
NFKB1 complex induces transcription of BIRC5 [ExTRI, TRRUST; PMID 14739605, 15729715, 17553314, 20126979, 23838170]
NFKB1+NFKB2 complex induces transcription of BIRC5 [ExTRI, TRRUST; PMID 14739605, 15729715, 17553314, 20126979, 23838170]
NFKB1+REL complex induces transcription of BIRC5 [ExTRI, TRRUST; PMID 14739605, 15729715, 17553314, 20126979, 23838170]
NFKB1+RELA complex induces transcription of BIRC5 [ExTRI, TRRUST; PMID 14739605, 15729715, 17553314, 20126979, 23838170]
NFKB1+RELB complex induces transcription of BIRC5 [ExTRI, TRRUST; PMID 14739605, 15729715, 17553314, 20126979, 23838170]
NFKB2 complex induces transcription of BIRC5 [ExTRI, TRRUST; PMID 14739605, 15729715, 17553314, 20126979, 23838170]
NFKB2+REL complex induces transcription of BIRC5 [ExTRI, TRRUST; PMID 14739605, 15729715, 17553314, 20126979, 23838170]
NFKB2+RELA complex induces transcription of BIRC5 [ExTRI, TRRUST; PMID 14739605, 15729715, 17553314, 20126979, 23838170]
NFKB2+RELB complex induces transcription of BIRC5 [ExTRI, TRRUST; PMID 14739605, 15729715, 17553314, 20126979, 23838170]
REL complex induces transcription of BIRC5 [ExTRI, TRRUST; PMID 14739605, 15729715, 17553314, 20126979, 23838170]
RELA complex induces transcription of BIRC5 [ExTRI, TRRUST; PMID 14739605, 15729715, 17553314, 20126979, 23838170]
RELA+RELB complex induces transcription of BIRC5 [ExTRI, TRRUST; PMID 14739605, 15729715, 17553314, 20126979, 23838170]
RELB complex induces transcription of BIRC5 [ExTRI, TRRUST; PMID 14739605, 15729715, 17553314, 20126979, 23838170]
REL+RELA complex induces transcription of BIRC5 [ExTRI, TRRUST; PMID 14739605, 15729715, 17553314, 20126979, 23838170]
REL+RELB complex induces transcription of BIRC5 [ExTRI, TRRUST; PMID 14739605, 15729715, 17553314, 20126979, 23838170]
FOXO3 (Forkhead box protein O3) represses transcription of BIRC5 [ExTRI, GEREDB, TRRUST, DoRothEA confidence D; PMID 18426407, 19211844, 19470765, 22056878]
HIF1A (Hypoxia-inducible factor 1-alpha) induces transcription of BIRC5 [ExTRI, NTNU.Curated, TFe, DoRothEA confidence A; PMID 16847054, 19245702, 22925504, 23732337]
NFKB1 (Nuclear factor NF-kappa-B p105 subunit) induces transcription of BIRC5 [ExTRI, KEGG, TRRUST, DoRothEA confidence A; PMID 14739605, 17553314, 20126979, 23838170]
DNMT1 (DNA (cytosine-5)-methyltransferase 1) represses transcription of BIRC5 [ExTRI, GEREDB, TRRUST, DoRothEA confidence D; PMID 15657147, 17124180, 21239736]
E2F4 (Transcription factor E2F4) represses transcription of BIRC5 [DoRothEA-A, ENCODE-proximal, ExTRI, HTRI, HTRIdb, NTNU.Curated, PAZAR, RegNetwork, SIGNOR, TRED, TRRUST, DoRothEA confidence A; PMID 17531812, 17671431, 18504435]
EGR1 (Early growth response protein 1) represses transcription of BIRC5 [ExTRI, GEREDB, NTNU.Curated, Pavlidis2021; PMID 18027854, 19767411, 19837979]
FOXO1 (Forkhead box protein O1) represses transcription of BIRC5 [ExTRI, NTNU.Curated, TFactS; PMID 15632117, 19470765, 22468883]
POU5F1 (POU domain, class 5, transcription factor 1) induces transcription of BIRC5 [ExTRI, GEREDB, NTNU.Curated, Pavlidis2021; PMID 17932422, 23185410, 23433354]
RELA (Transcription factor p65) induces transcription of BIRC5 [KEGG, TRRUST, DoRothEA confidence A; PMID 14739605, 17553314, 20126979]
SOX2 (Transcription factor SOX-2) induces transcription of BIRC5 [ExTRI, NTNU.Curated, PAZAR, Pavlidis2021, DoRothEA confidence D; PMID 22469032, 23301561, 23445224]
SPDEF (SAM pointed domain-containing Ets transcription factor) represses transcription of BIRC5 [ExTRI, GEREDB, NTNU.Curated; PMID 16897429, 18567002, 21446014]
TCF4 (Transcription factor 4) induces transcription of BIRC5 [TRRUST, DoRothEA confidence D; PMID 19131553, 19662654, 19778454]
TCF7 (Transcription factor 7) induces transcription of BIRC5 [KEGG, KEGG-MEDICUS, TFactS, DoRothEA confidence A; PMID 11517919, 16288908, 17005722]
TP73 (Tumor protein p73) represses transcription of BIRC5 [ARACNe-GTEx, ExTRI, GEREDB, TRRUST, DoRothEA confidence D; PMID 12748190, 15225415, 19067706]
E2F2 (Transcription factor E2F2) induces transcription of BIRC5 [ExTRI, NTNU.Curated, TFactS; PMID 15271987, 17916908]
EP300 (Histone acetyltransferase p300) inhibits (majority of sources) or activates BIRC5 [NTNU.Curated, TRRUST; PMID 19102934, 20660371]
KLF5 (Krueppel-like factor 5) induces transcription of BIRC5 [DoRothEA-A, ExTRI, HTRI, HTRIdb, NTNU.Curated, TRRUST, DoRothEA confidence A; PMID 16595680, 23869764]
SP3 (Transcription factor Sp3) induces transcription of BIRC5 [ExTRI, NTNU.Curated, TRRUST, DoRothEA confidence D; PMID 17350596, 22334592]
TCF7L2 (Transcription factor 7-like 2) induces transcription of BIRC5 [KEGG, KEGG-MEDICUS, NTNU.Curated, TRRUST, DoRothEA confidence A; PMID 12885482, 20331626]
APC (Adenomatous polyposis coli protein) regulates transcription of BIRC5 [TRRUST; PMID 11751382]
E2F3 (Transcription factor E2F3) induces transcription of BIRC5 [ExTRI, NTNU.Curated, TFactS; PMID 15271987]
EHMT2 (Histone-lysine N-methyltransferase EHMT2) regulates transcription of BIRC5 [TRRUST; PMID 17124180]
ESR1 (Estrogen receptor) induces transcription of BIRC5 [ExTRI, NTNU.Curated, PAZAR, DoRothEA confidence D; PMID 17699779]
ESR2 (Estrogen receptor beta) represses transcription of BIRC5 [NTNU.Curated; PMID 20331626]
FOXM1 (Forkhead box protein M1) represses transcription of BIRC5 [ARACNe-GTEx, ExTRI, NTNU.Curated, TFe, DoRothEA confidence A; PMID 17018632]
GATA1 (Erythroid transcription factor) induces transcription of BIRC5 [ExTRI, NTNU.Curated; PMID 20101202]
GATA3 (Trans-acting T-cell-specific transcription factor GATA-3) induces transcription of BIRC5 [ExTRI, NTNU.Curated, PAZAR, DoRothEA confidence D; PMID 24070653]
GFI1 (Zinc finger protein Gfi-1) represses transcription of BIRC5 [ExTRI, NTNU.Curated; PMID 17392340]
HDAC1 (Histone deacetylase 1) represses transcription of BIRC5 [TRRUST; PMID 17124180]
HLF (Transcription factor HLF) induces transcription of BIRC5 [ExTRI, NTNU.Curated; PMID 19887369]
ILF3 (Interleukin enhancer-binding factor 3) induces transcription of BIRC5 [TRRUST; PMID 22442257]
KLF4 (Krueppel-like factor 4) represses transcription of BIRC5 [DoRothEA-A, ExTRI, HTRI, HTRIdb, NTNU.Curated, TRRUST, DoRothEA confidence A; PMID 19361279]
MYBL2 (Myb-related protein B) induces transcription of BIRC5 [ExTRI, NTNU.Curated; PMID 19252525]
MYCN (N-myc proto-oncogene protein) induces transcription of BIRC5 [ExTRI, NTNU.Curated, TRRUST, DoRothEA confidence D; PMID 22703967]
NONO (Non-POU domain-containing octamer-binding protein) induces transcription of BIRC5 [ExTRI, NTNU.Curated; PMID 22842455]
NR4A1 (Nuclear receptor subfamily 4immunitygroup A member 1) represses transcription of BIRC5 [ExTRI, NTNU.Curated; PMID 20660371]
RB1 (Retinoblastoma-associated protein) induces transcription of BIRC5 [TRRUST; PMID 18504435]
RBPJ (Recombining binding protein suppressor of hairless) induces transcription of BIRC5 [ExTRI, NTNU.Curated; PMID 21555376]
RUNX1 (Runt-related transcription factor 1) induces transcription of BIRC5 [ExTRI, NTNU.Curated; PMID 18687517]
RUNX2 (Runt-related transcription factor 2) induces transcription of BIRC5 [ExTRI, NTNU.Curated; PMID 19949374]
RUNX3 (Runt-related transcription factor 3) represses transcription of BIRC5 [ExTRI, NTNU.Curated; PMID 24636883]
SP4 (Transcription factor Sp4) induces transcription of BIRC5 [TRRUST, DoRothEA confidence D; PMID 22334592]
TCF3 (Transcription factor E2-alpha) induces transcription of BIRC5 [ExTRI, NTNU.Curated; PMID 19887369]
TFAM (Transcription factor A, mitochondrial) induces transcription of BIRC5 [ExTRI, NTNU.Curated; PMID 21453679]
YY1 (Transcriptional repressor protein YY1) represses transcription of BIRC5 [ExTRI, NTNU.Curated; PMID 24508259]
Transcription factors without a cited paper, each induces transcription of BIRC5: TCF7L1 [KEGG-MEDICUS]
hsa-miR-203a-3p targets the mRNA of BIRC5 [miRTarBase; PMID 22306317, 22713668, 22886454, 23073851, 26847520]
hsa-miR-34a targets the mRNA of BIRC5 [miRTarBase, ncRDeathDB; PMID 23264087, 24068565, 25436980, 26318298, 22438124]
hsa-miR-218 targets the mRNA of BIRC5 [miRTarBase; PMID 21385904, 25900794, 26442524]
hsa-miR-542-3p targets the mRNA of BIRC5 [miRTarBase, ncRDeathDB; PMID 20728447, 25046253, 26711968]
hsa-miR-335 targets the mRNA of BIRC5 [miRTarBase; PMID 23232114, 26318298]
hsa-miR-132 targets the mRNA of BIRC5 [ncRDeathDB; PMID 25676267]
hsa-miR-132* targets the mRNA of BIRC5 [ncRDeathDB; PMID 25676267]
hsa-miR-150 targets the mRNA of BIRC5 [miRTarBase; PMID 24613688]
hsa-miR-16 targets the mRNA of BIRC5 [miRTarBase; PMID 23380758]
hsa-miR-195-5p targets the mRNA of BIRC5 [miRTarBase; PMID 24520312]
hsa-miR-214 targets the mRNA of BIRC5 [miRTarBase; PMID 26234674]
hsa-miR-216a-3p targets the mRNA of BIRC5 [ncRDeathDB; PMID 25220761]
hsa-miR-216a-5p targets the mRNA of BIRC5 [ncRDeathDB; PMID 25220761]
hsa-miR-34a* targets the mRNA of BIRC5 [ncRDeathDB; PMID 22438124]
hsa-miR-375-3p targets the mRNA of BIRC5 [ncRDeathDB; PMID 24892549]
hsa-miR-451a targets the mRNA of BIRC5 [ncRDeathDB; PMID 25026294]
hsa-miR-451b targets the mRNA of BIRC5 [ncRDeathDB; PMID 25026294]
hsa-miR-483-3p targets the mRNA of BIRC5 [ncRDeathDB; PMID 24067364]
hsa-miR-497 targets the mRNA of BIRC5 [miRTarBase; PMID 24520312]
hsa-miR-708 targets the mRNA of BIRC5 [miRDeathDB, miRTarBase, ncRDeathDB; PMID 21852381]
hsa-miR-708* targets the mRNA of BIRC5 [miRDeathDB, ncRDeathDB; PMID 21852381]
Small molecules without a cited paper, each acts on BIRC5: 126941, 148124, 176870, 208908, 285033, 31703, 3385, 3397, 36314, 41867, 444795, 457193, 5291, 5311, 5352062, 5743, 60838, 6253 [CancerDrugsDB]
ASncmtRNAs acts on BIRC5 [ncRDeathDB; PMID 25100722]
Lin28b acts on BIRC5 [ncRDeathDB; PMID 24386298]
Phosphorylation at Ser20 by PLK1 [PhosphoSite, REACH, SIGNOR, Sparser; PMID 20427271, 21148584, 21330050, 22560880, 24069188, 24091645, 25169932, 31819079, 32921957]; PRKACA [PhosphoSite]; AURKC [PhosphoSite]
Phosphorylation at Thr21 by PLK1 [PhosphoSite]
Phosphorylation at Thr34 by CDK1 [HPRD, KEA, PhosphoSite, REACH, SIGNOR, Sparser, dbPTM, phosphoELM; PMID 11069302, 11861764, 16565220, 18691976, 20068231, 12220508, 17454637, 18676872, 18931693, 18936249, 20427271, 20462440, 21765467, 23433354, 24281185, 26918045, 28392503, 28536639, 29290980, 29371939, 29483219, 31929540]; AURKB [PhosphoSite, REACH; PMID 25514370]
Phosphorylation at Thr48 by CSNK2A1 [PhosphoSite]
Polyubiquitination at Lys90 by SKP1 [SIGNOR; PMID 25778398]; RBX1 [SIGNOR; PMID 25778398]; CUL1 [SIGNOR; PMID 25778398]
Polyubiquitination at Lys91 by SKP1 [SIGNOR; PMID 25778398]; RBX1 [SIGNOR; PMID 25778398]; CUL1 [SIGNOR; PMID 25778398]
Phosphorylation at Thr117 by AURKB [KEA, PhosphoSite, RLIMS-P, SIGNOR, Sparser, dbPTM, phosphoELM; PMID 14610074, 16769825, 17457057, 20807437, 23955284, 29371939, 33211707]
Phosphorylation at Thr140 by AURKB [KEA, PhosphoSite, phosphoELM; PMID 14610074]
Binding partners, no direction known: BIRC2 [HINT, InnateDB; PMID 15218035, 15665297, 25635055]; BIRC5 [BioGRID, HINT, HPRD, IntAct, Lit-BM-17; PMID 10876248, 10949039, 11170436, 14699067, 15628841, 15688031, 16291752, 17099693, 17881355, 21536684, 22032967, 22244766, 22357620, 23251006, 31692460, 35653296, 16571674]; CDCA8 [DIP, HINT, HPRD, IntAct, Lit-BM-17, SPIKE, Wang; PMID 20739936, 15249581, 15260989, 16291752, 16571674, 17099693, 17881355, 17956729, 18243099, 20430883, 32356865, 33961781, 21051298, 18946085, 26186194, 17145710]; INCENP [HINT, HPRD, IntAct, Lit-BM-17, SPIKE, Wang; PMID 11516652, 16239925, 16571674, 17099693, 17956729, 21225229, 32356865, 33961781, 21051298, 19951914]; PPP1CC [Lit-BM-17, SPIKE; PMID 17274640, 17145710]; RAN [IntAct, Lit-BM-17; PMID 23251006]; RBP3 [KEGG]; XPO1 [HPRD, SPIKE; PMID 17099693]; YAP1 [KEGG]

Intercellular roles and location: intracellular, receptor